GPR174 signaling pathway (Human)
Organism: Homo sapiens
Type: Gene Ontology causal activity model

Activities in causal order:
1. G protein-coupled receptor activity, enabled by GPR174 [PMID 36823105]
   occurs in: plasma membrane [GO_REF:0000052]
   part of: negative regulation of interleukin-2 production [PMID 29457279]
   small-molecule activator (+): lysophosphatidylserine (located in extracellular region)
   directly positively regulates (+) step 2 (GNAS G protein activity) [PMID 36823105]
2. G protein activity, enabled by GNAS [PMID 17110384]
   occurs in: cytoplasmic side of plasma membrane [PMID 12135370]
   part of: adenylate cyclase-activating G protein-coupled receptor signaling pathway [PMID 17110384]
   directly positively regulates (+) step 3 (ADCY6 adenylate cyclase activity) [PMID 17110384]
3. adenylate cyclase activity, enabled by ADCY6 [PMID 17916776]
   output: 3',5'-cyclic AMP [PMID 17916776]
   part of: adenylate cyclase-activating G protein-coupled receptor signaling pathway [PMID 17110384]
4. cAMP-dependent protein kinase activity, enabled by PRKACA [PMID 31112131]
   occurs in: cytoplasm [PMID 21085490]
   part of: negative regulation of interleukin-2 production [PMID 29457279]
   small-molecule activator (+): 3',5'-cyclic AMP
   indirectly negatively regulates (-) step 5 (IL2 cytokine activity) [PMID 31112131]
5. cytokine activity, enabled by IL2 [PMID 21516110]
   occurs in: extracellular region [PMID 18273057]
   part of: interleukin-2-mediated signaling pathway [PMID 22844114]
Other statements:
- extracellular region

Gene products: ADCY6, GNAS, GPR174, IL2, PRKACA